Possible Homo sapiens genes, matched automatically to the figure's text: ATP8A2, ENTPD1, APRT, MFAP1, NT5E, CD8A, CD8B, CD4, TAM, STIM1

Caption: ATP-adenosine pathway. Adenosine is generated from ATP by CD39 and CD73. It binds to A2 receptors on immune cells and blocks T cell priming, expansion, and activation, natural killer (NK) cell degranulation, dendritic cell (DC) maturation and activation, and tumor-associated macro-phage (TAM) M1 polarization, thus leading to immunosuppression. ATP, adenosine triphosphate; AMP, adenosine monophosphate; CD, cluster of differentiation.
Paper: Triple-negative breast cancer therapy: Current and future perspectives (Review). Kwang-Ai Won, et al. Int J Oncol. 2020 Dec;57(6):1245-1261. PMC7646583, F2
Pathway figure: ATP-adenosine pathway
